SOD1 (superoxide dismutase 1, soluble)
Signalling relations curated in SPIKE. Organism: Homo sapiens.

- Upstream: KARS1 regulates (effect not stated) SOD1. Extracted automatically from Kegg XML filespath:hsa05030
- Upstream: SSR4 regulates (effect not stated) SOD1. Extracted automatically from Kegg XML filespath:hsa05030
- Downstream: SOD1 inhibits (-) SLC1A2. Extracted automatically from Kegg XML filespath:hsa05030
- Downstream: SOD1 activates (+) TP53. Extracted automatically from Kegg XML filespath:hsa05030
- Downstream: SOD1 activates (+) PPP3CA. Extracted automatically from Kegg XML filespath:hsa05030
- Interacts with: PPP3CA (IP) [PMID 16189514]; SOD2 [PMID 19822147]; C1QBP (IP) [PMID 16713569]